Synthesis and degradation of ketone bodies in Staphylococcus aureus
Subsystem of Staphylococcus aureus N315 (BioModels MODEL2007150001), a genome-scale metabolic model of Staphylococcus aureus. It holds 2 reactions and 4 genes.
The model assigns no subsystems; reactions are grouped by the KEGG pathway of their KEGG reaction, so a group may be only a fragment of its pathway.

reaction | equation | compartment | EC | gene rule | PMID
R01978: (S)-3-Hydroxy-3-methylglutaryl-CoA acetoacetyl-CoA-lyase | (S)-3-Hydroxy-3-methylglutaryl-CoA + CoA ⇌ Acetyl-CoA + H2O + Acetoacetyl-CoA | cytosol | 2.3.3.10 | SA2334 | -
R00238: Acetyl-CoA:acetyl-CoA C-acetyltransferase | 2 Acetyl-CoA ⇌ CoA + Acetoacetyl-CoA | cytosol | 2.3.1.9, 2.3.1.16 | SA0342 or SA0534 or SA0223 | -

Genes: SA0342, SA0534, SA0223, SA2334